Prkcd (MGI:MGI:97598)
Organism: Mus musculus
Type: Gene Ontology causal activity model

Annotated activities:
- Prkcd acts causally upstream of or within immunoglobulin mediated immune response [mutant phenotype: PMID 11976687]
- Prkcd acts causally upstream of or within interleukin-12 production [mutant phenotype: PMID 15817708]
- Prkcd acts causally upstream of or within positive regulation of apoptotic signaling pathway [direct assay: PMID 15731106]
- Prkcd acts causally upstream of or within interleukin-10 production [mutant phenotype: PMID 15817708]
- Prkcd acts causally upstream of or within B cell proliferation [mutant phenotype: PMID 11976687]
Other statements:
- Prkcd (located in cell-cell junction (part of 4-8 cell stage embryo)) [direct assay: PMID 10882525]
- Prkcd (located in cytoplasm (part of 4-8 cell stage embryo)) [direct assay: PMID 10882525]
- Prkcd (located in membrane) [direct assay: PMID 18323529]
- Prkcd (located in nuclear matrix (part of 2-cell stage embryo)) [direct assay: PMID 10882525]
- Prkcd (located in nucleus (part of 2-cell stage embryo)) [direct assay: PMID 10882525]